# TGF-beta-activated kinase 1 and MAP3K7-binding protein 2 (TAB2, UniProt Q9NYJ8)

Organism: Homo sapiens

## Regulation
TGF-beta-activated kinase 1 and MAP3K7-binding protein 2 activates (+) Dual specificity mitogen-activated protein kinase kinase 4
TGF-beta-activated kinase 1 and MAP3K7-binding protein 2 activates (+) MEK3-MEK6
TNF receptor-associated factor 6 activates (+) TGF-beta-activated kinase 1 and MAP3K7-binding protein 2
TGF-beta-activated kinase 1 and MAP3K7-binding protein 2 activates (+) Dual specificity mitogen-activated protein kinase kinase 4 and Phosphate

## Function
Adapter linking MAP3K7/TAK1 and TRAF6. Promotes MAP3K7 activation in the IL1 signaling pathway. The binding of 'Lys-63'-linked polyubiquitin chains to TAB2 promotes autophosphorylation of MAP3K7 at 'Thr-187'. Involved in heart development.